EC 2.7.1.33, pantothenate kinase (SABIO-RK enzyme)
Other names: ATP:(R)-pantothenate 4'-phosphotransferase; pantothenate kinase (phosphorylating); pantothenic acid kinase; ATP:pantothenate 4'-phosphotransferase; D-pantothenate kinase
Class: Transferases > Transferring phosphorous-containing groups > Phosphotransferases with an alcohol group as acceptor

Reactions measured:
- ATP + Pantetheine <-> ADP + 4'-Phosphopantetheine
- ATP + (R)-Pantothenate <-> ADP + D-4'-Phosphopantothenate
- ATP + N-((R)-Pantothenoyl)-L-cysteine <-> ADP + (R)-4'-Phosphopantothenoyl-L-cysteine
- ATP + N-Pentylpantothenamide <-> ADP + N-Pentylpantothenamide 4-phosphate
- ATP + N-Heptylpantothenamide <-> ADP + N-Heptylpantothenamide 4-phosphate